A biochemical reaction

Equation:
Cyanidin 3-O-glucoside + p-Coumaroyl-CoA <=> Cyanidin 3-O-(6-O-p-coumaroyl)glucoside + CoA

Compounds:
  CoA (C00010, C21H36N7O16P3S)
  p-Coumaroyl-CoA (C00223, C30H42N7O18P3S)
  Cyanidin 3-O-glucoside (C08604, C21H21O11)
  Cyanidin 3-O-(6-O-p-coumaroyl)glucoside (C12095, C30H27O13)

Substrate-product pairs:
  CoA / p-Coumaroyl-CoA (RC00004)
  Cyanidin 3-O-glucoside / Cyanidin 3-O-(6-O-p-coumaroyl)glucoside (RC00041)

Pathways:
  Anthocyanin biosynthesis (map00942)
  Biosynthesis of secondary metabolites (map01110)

This reaction is 4-hydroxycinnamoyl-CoA:cyanidin-3-O-glucoside 6''-O-acyltransferase.
KEGG reaction R06544

Enzymes:
  anthocyanidin 3-O-glucoside 6''-O-acyltransferase (EC 2.3.1.215)

Orthologs:
  anthocyanidin 3-O-glucoside 6''-O-acyltransferase (K21383)
